Organism: Pseudomonas aeruginosa PAO1
Location: Cytoplasmic
General function: carbon utilization, aromatic compound catabolic process, cellular catabolic process, oxidation-reduction process
Specific function: 2 iron, 2 sulfur cluster binding, iron-sulfur cluster binding, electron carrier activity, oxidoreductase activity

Protein: anthranilate dioxygenase reductase (antC, PA2514)